Pathway figure: Proposed model for SHC-1 function in the KGB-1 JNK signaling pathway
Paper: Role of the Caenorhabditis elegans Shc Adaptor Protein in the c-Jun N-Terminal Kinase Signaling Pathway . Tomoaki Mizuno, et al. Mol Cell Biol. 2008 Dec;28(23):7041-7049. PMC2593375, FIG. 9
Automatic matches of the figure's words to Caenorhabditis elegans gene names (unchecked): mlk-1, shc-1, mek-1, kgb-1
